# Linoleic acid metabolism

Organism: Saccharomyces cerevisiae S288C
Source: YMDB

## Metabolites
Linoleic acid; PC(14:0/16:0); PC(14:0/16:1(9Z)); PC(14:1(9Z)/16:1(9Z)); PC(16:0/16:0); PC(16:0/16:1(9Z)); PC(16:0/18:0); PC(16:0/18:1(9Z)); PC(16:1(9Z)/16:1(9Z)); PC(16:1(9Z)/18:1(9Z)); PC(18:0/18:0); PC(18:0/18:1(9Z)); PC(18:1(9Z)/18:1(9Z))